References for The 1,2,3-Triazole Group-containing Compound (1,2,3-TGC) Family (TC 1.D.216)

Coakley, R.D., B.R. Grubb, A.M. Paradiso, J.T. Gatzy, L.G. Johnson, S.M. Kreda, W.K. O''Neal, and R.C. Boucher. (2003). Abnormal surface liquid pH regulation by cultured cystic fibrosis bronchial epithelium. Proc. Natl. Acad. Sci. USA 100: 16083-16088.
Hernando, E., V. Capurro, C. Cossu, M. Fiore, M. García-Valverde, V. Soto-Cerrato, R. Pérez-Tomás, O. Moran, O. Zegarra-Moran, and R. Quesada. (2018). Small molecule anionophores promote transmembrane anion permeation matching CFTR activity. Sci Rep 8: 2608.